Organism: Homo sapiens

Receptors in cell-cell communication lists:
- CD72 (B-cell differentiation antigen CD72): listed by Cellinker (via LIANA)
- ILDR1 (Immunoglobulin-like domain-containing receptor 1): listed by Cellinker (via LIANA)
- LILRB3 (Leukocyte immunoglobulin-like receptor subfamily B member 3): listed by Cellinker (via LIANA)
- MOG (Myelin-oligodendrocyte glycoprotein): listed by Cellinker (via LIANA)
- PILRA (Paired immunoglobulin-like type 2 receptor alpha): listed by Cellinker (via LIANA)

Ligand: FCGR1A
Protein name: High affinity immunoglobulin gamma Fc receptor I